1,2-Dimethylhydrazine (part 17 of 21)
Mus musculus, Comparative Toxicogenomics Database, MeSH D019813

- [1,2-Dimethylhydrazine co-treated with Folic Acid] results in decreased expression of SH3YL1 mRNA (PMID 22206623)
- [1,2-Dimethylhydrazine co-treated with Folic Acid] results in decreased expression of SHCBP1 mRNA (PMID 22206623)
- [1,2-Dimethylhydrazine co-treated with Folic Acid] results in decreased expression of SHISA2 mRNA (PMID 22206623)
- Folic Acid inhibits the reaction [1,2-Dimethylhydrazine results in increased expression of SHISA5 mRNA] (PMID 22206623)
- [1,2-Dimethylhydrazine co-treated with Folic Acid] results in decreased expression of SHKBP1 mRNA (PMID 22206623)
- [1,2-Dimethylhydrazine co-treated with Folic Acid] results in decreased expression of SHLD1 mRNA (PMID 22206623)
- Folic Acid inhibits the reaction [1,2-Dimethylhydrazine results in increased expression of SHMT2 mRNA] (PMID 22206623)
- [1,2-Dimethylhydrazine co-treated with Folic Acid] results in decreased expression of SHOC2 mRNA (PMID 22206623)
- [1,2-Dimethylhydrazine co-treated with Folic Acid] results in decreased expression of SIAH2 mRNA (PMID 22206623)
- [1,2-Dimethylhydrazine co-treated with Folic Acid] results in decreased expression of SIL1 mRNA (PMID 22206623)
- [1,2-Dimethylhydrazine co-treated with Folic Acid] results in decreased expression of SIN3A mRNA (PMID 22206623)
- Folic Acid inhibits the reaction [1,2-Dimethylhydrazine results in decreased expression of SIPA1L1 mRNA] (PMID 22206623)
- Folic Acid inhibits the reaction [1,2-Dimethylhydrazine results in decreased expression of SIRT1 mRNA] (PMID 22206623)
- [1,2-Dimethylhydrazine co-treated with Folic Acid] results in increased expression of SIRT2 mRNA (PMID 22206623)
- [1,2-Dimethylhydrazine co-treated with Folic Acid] results in decreased expression of SIRT3 mRNA (PMID 22206623)
- [1,2-Dimethylhydrazine co-treated with Folic Acid] results in decreased expression of SIRT4 mRNA (PMID 22206623)
- [1,2-Dimethylhydrazine co-treated with Folic Acid] results in decreased expression of SIRT7 mRNA (PMID 22206623)
- [1,2-Dimethylhydrazine co-treated with Folic Acid] results in decreased expression of SIVA1 mRNA (PMID 22206623)
- [1,2-Dimethylhydrazine co-treated with Folic Acid] results in decreased expression of SKAP2 mRNA (PMID 22206623)
- [1,2-Dimethylhydrazine co-treated with Folic Acid] results in decreased expression of SKI mRNA (PMID 22206623)
- [1,2-Dimethylhydrazine co-treated with Folic Acid] results in decreased expression of SKIC8 mRNA (PMID 22206623)
- [1,2-Dimethylhydrazine co-treated with Folic Acid] results in decreased expression of SLBP mRNA (PMID 22206623)
- Folic Acid inhibits the reaction [1,2-Dimethylhydrazine results in decreased expression of SLC10A2 mRNA] (PMID 22206623)
- [1,2-Dimethylhydrazine co-treated with Folic Acid] results in decreased expression of SLC10A3 mRNA (PMID 22206623)
- [1,2-Dimethylhydrazine co-treated with Folic Acid] results in decreased expression of SLC12A2 mRNA (PMID 22206623)
- [1,2-Dimethylhydrazine co-treated with Folic Acid] results in increased expression of SLC12A4 mRNA (PMID 22206623)
- [1,2-Dimethylhydrazine co-treated with Folic Acid] results in decreased expression of SLC12A6 mRNA (PMID 22206623)
- [1,2-Dimethylhydrazine co-treated with Folic Acid] results in decreased expression of SLC12A7 mRNA (PMID 22206623)
- [1,2-Dimethylhydrazine co-treated with Folic Acid] results in decreased expression of SLC16A1 mRNA (PMID 22206623)
- Folic Acid inhibits the reaction [1,2-Dimethylhydrazine results in decreased expression of SLC16A11 mRNA] (PMID 22206623)
- [1,2-Dimethylhydrazine co-treated with Folic Acid] results in decreased expression of SLC17A5 mRNA (PMID 22206623)
- [1,2-Dimethylhydrazine co-treated with Folic Acid] results in decreased expression of SLC18B1 mRNA (PMID 22206623)
- [1,2-Dimethylhydrazine co-treated with Folic Acid] results in decreased expression of SLC1A5 mRNA (PMID 22206623)
- [1,2-Dimethylhydrazine co-treated with Folic Acid] results in decreased expression of SLC22A1 mRNA (PMID 22206623)
- [1,2-Dimethylhydrazine co-treated with Folic Acid] results in decreased expression of SLC22A23 mRNA (PMID 22206623)
- [1,2-Dimethylhydrazine co-treated with Folic Acid] results in decreased expression of SLC23A2 mRNA (PMID 22206623)
- [1,2-Dimethylhydrazine co-treated with Folic Acid] results in increased expression of SLC24A3 mRNA (PMID 22206623)
- [1,2-Dimethylhydrazine co-treated with Folic Acid] results in decreased expression of SLC25A1 mRNA (PMID 22206623)
- [1,2-Dimethylhydrazine co-treated with Folic Acid] results in decreased expression of SLC25A11 mRNA (PMID 22206623)
- [1,2-Dimethylhydrazine co-treated with Folic Acid] results in decreased expression of SLC25A12 mRNA (PMID 22206623)
- [1,2-Dimethylhydrazine co-treated with Folic Acid] results in decreased expression of SLC25A13 mRNA (PMID 22206623)
- [1,2-Dimethylhydrazine co-treated with Folic Acid] results in decreased expression of SLC25A14 mRNA (PMID 22206623)
- [1,2-Dimethylhydrazine co-treated with Folic Acid] results in increased expression of SLC25A19 mRNA (PMID 22206623)
- [1,2-Dimethylhydrazine co-treated with Folic Acid] results in decreased expression of SLC25A20 mRNA (PMID 22206623)
- [1,2-Dimethylhydrazine co-treated with Folic Acid] results in decreased expression of SLC25A28 mRNA (PMID 22206623)
- Folic Acid inhibits the reaction [1,2-Dimethylhydrazine results in increased expression of SLC25A3 mRNA] (PMID 22206623)
- [1,2-Dimethylhydrazine co-treated with Folic Acid] results in decreased expression of SLC25A33 mRNA (PMID 22206623)
- [1,2-Dimethylhydrazine co-treated with Folic Acid] results in decreased expression of SLC25A35 mRNA (PMID 22206623)
- [1,2-Dimethylhydrazine co-treated with Folic Acid] results in decreased expression of SLC25A37 mRNA (PMID 22206623)
- [1,2-Dimethylhydrazine co-treated with Folic Acid] results in increased expression of SLC25A38 mRNA (PMID 22206623)
- [1,2-Dimethylhydrazine co-treated with Folic Acid] results in decreased expression of SLC25A46 mRNA (PMID 22206623)
- [1,2-Dimethylhydrazine co-treated with Folic Acid] results in decreased expression of SLC25A5 mRNA (PMID 22206623)
- [1,2-Dimethylhydrazine co-treated with Folic Acid] results in decreased expression of SLC25A51 mRNA (PMID 22206623)
- Folic Acid inhibits the reaction [1,2-Dimethylhydrazine results in increased expression of SLC27A4 mRNA] (PMID 22206623)
- [1,2-Dimethylhydrazine co-treated with Folic Acid] results in decreased expression of SLC2A13 mRNA (PMID 22206623)
- [1,2-Dimethylhydrazine co-treated with Folic Acid] results in increased expression of SLC2A3 mRNA (PMID 22206623)
- [1,2-Dimethylhydrazine co-treated with Folic Acid] results in decreased expression of SLC2A6 mRNA (PMID 22206623)
- [1,2-Dimethylhydrazine co-treated with Folic Acid] results in decreased expression of SLC30A5 mRNA (PMID 22206623)
- [1,2-Dimethylhydrazine co-treated with Folic Acid] results in decreased expression of SLC31A1 mRNA (PMID 22206623)
- Folic Acid inhibits the reaction [1,2-Dimethylhydrazine results in increased expression of SLC31A2 mRNA] (PMID 22206623)
- [1,2-Dimethylhydrazine co-treated with Folic Acid] results in decreased expression of SLC35A1 mRNA (PMID 22206623)
- Folic Acid inhibits the reaction [1,2-Dimethylhydrazine results in increased expression of SLC35A4 mRNA] (PMID 22206623)
- [1,2-Dimethylhydrazine co-treated with Folic Acid] results in decreased expression of SLC35B1 mRNA (PMID 22206623)
- [1,2-Dimethylhydrazine co-treated with Folic Acid] results in decreased expression of SLC35B2 mRNA (PMID 22206623)
- [1,2-Dimethylhydrazine co-treated with Folic Acid] results in decreased expression of SLC35B3 mRNA (PMID 22206623)
- Folic Acid inhibits the reaction [1,2-Dimethylhydrazine results in increased expression of SLC35C2 mRNA] (PMID 22206623)
- [1,2-Dimethylhydrazine co-treated with Folic Acid] results in increased expression of SLC35D1 mRNA (PMID 22206623)
- Folic Acid inhibits the reaction [1,2-Dimethylhydrazine results in decreased expression of SLC35D3 mRNA] (PMID 22206623)
- [1,2-Dimethylhydrazine co-treated with Folic Acid] results in decreased expression of SLC35F6 mRNA (PMID 22206623)
- [1,2-Dimethylhydrazine co-treated with Folic Acid] results in decreased expression of SLC37A1 mRNA (PMID 22206623)
- [1,2-Dimethylhydrazine co-treated with Folic Acid] results in decreased expression of SLC37A3 mRNA (PMID 22206623)
- Folic Acid inhibits the reaction [1,2-Dimethylhydrazine results in increased expression of SLC38A1 mRNA] (PMID 22206623)
- Folic Acid inhibits the reaction [1,2-Dimethylhydrazine results in decreased expression of SLC39A2 mRNA] (PMID 22206623)
- [1,2-Dimethylhydrazine co-treated with Folic Acid] results in decreased expression of SLC39A4 mRNA (PMID 22206623)
- [1,2-Dimethylhydrazine co-treated with Folic Acid] results in decreased expression of SLC39A7 mRNA (PMID 22206623)
- [1,2-Dimethylhydrazine co-treated with Folic Acid] results in decreased expression of SLC44A1 mRNA (PMID 22206623)
- Folic Acid inhibits the reaction [1,2-Dimethylhydrazine results in decreased expression of SLC44A2 mRNA] (PMID 22206623)
- [1,2-Dimethylhydrazine co-treated with Folic Acid] results in decreased expression of SLC46A1 mRNA (PMID 22206623)
- Folic Acid inhibits the reaction [1,2-Dimethylhydrazine results in decreased expression of SLC4A1 mRNA] (PMID 22206623)
- [1,2-Dimethylhydrazine co-treated with Folic Acid] results in decreased expression of SLC50A1 mRNA (PMID 22206623)
- [1,2-Dimethylhydrazine co-treated with Folic Acid] results in decreased expression of SLC52A2 mRNA (PMID 22206623)
- [1,2-Dimethylhydrazine co-treated with Folic Acid] results in decreased expression of SLC66A3 mRNA (PMID 22206623)
- [1,2-Dimethylhydrazine co-treated with Folic Acid] results in decreased expression of SLC6A9 mRNA (PMID 22206623)
- [1,2-Dimethylhydrazine co-treated with Folic Acid] results in decreased expression of SLC7A1 mRNA (PMID 22206623)
- [1,2-Dimethylhydrazine co-treated with Folic Acid] results in decreased expression of SLC7A4 mRNA (PMID 22206623)
- Folic Acid inhibits the reaction [1,2-Dimethylhydrazine results in increased expression of SLC7A5 mRNA] (PMID 22206623)
- [1,2-Dimethylhydrazine co-treated with Folic Acid] results in decreased expression of SLC7A7 mRNA (PMID 22206623)
- Folic Acid inhibits the reaction [1,2-Dimethylhydrazine results in increased expression of SLC9A1 mRNA] (PMID 22206623)
- [1,2-Dimethylhydrazine co-treated with Folic Acid] results in decreased expression of SLCO2B1 mRNA (PMID 22206623)
- [1,2-Dimethylhydrazine co-treated with Folic Acid] results in decreased expression of SLIRP mRNA (PMID 22206623)
- [1,2-Dimethylhydrazine co-treated with Folic Acid] results in increased expression of SLTM mRNA (PMID 22206623)
- Folic Acid inhibits the reaction [1,2-Dimethylhydrazine results in decreased expression of SLX1B mRNA] (PMID 22206623)
- [1,2-Dimethylhydrazine co-treated with Folic Acid] results in decreased expression of SMAD4 mRNA (PMID 22206623)
- [1,2-Dimethylhydrazine co-treated with Folic Acid] results in decreased expression of SMAD6 mRNA (PMID 22206623)
- [1,2-Dimethylhydrazine co-treated with Folic Acid] results in decreased expression of SMAP1 mRNA (PMID 22206623)
- [1,2-Dimethylhydrazine co-treated with Folic Acid] results in decreased expression of SMAP2 mRNA (PMID 22206623)
- [1,2-Dimethylhydrazine co-treated with Folic Acid] results in increased expression of SMARCA5 mRNA (PMID 22206623)
- Folic Acid inhibits the reaction [1,2-Dimethylhydrazine results in increased expression of SMARCAL1 mRNA] (PMID 22206623)
- [1,2-Dimethylhydrazine co-treated with Folic Acid] results in decreased expression of SMARCB1 mRNA (PMID 22206623)
- [1,2-Dimethylhydrazine co-treated with Folic Acid] results in increased expression of SMARCC2 mRNA (PMID 22206623)
- [1,2-Dimethylhydrazine co-treated with Folic Acid] results in decreased expression of SMARCD2 mRNA (PMID 22206623)
- [1,2-Dimethylhydrazine co-treated with Folic Acid] results in increased expression of SMC1A mRNA (PMID 22206623)
- [1,2-Dimethylhydrazine co-treated with Folic Acid] results in increased expression of SMC3 mRNA (PMID 22206623)
- [1,2-Dimethylhydrazine co-treated with Folic Acid] results in decreased expression of SMDT1 mRNA (PMID 22206623)
- [1,2-Dimethylhydrazine co-treated with Folic Acid] results in increased expression of SMG5 mRNA (PMID 22206623)
- [1,2-Dimethylhydrazine co-treated with Folic Acid] results in increased expression of SMG7 mRNA (PMID 22206623)
- [1,2-Dimethylhydrazine co-treated with Folic Acid] results in decreased expression of SMG9 mRNA (PMID 22206623)
- [1,2-Dimethylhydrazine co-treated with Folic Acid] results in decreased expression of SMIM10L1 mRNA (PMID 22206623)
- [1,2-Dimethylhydrazine co-treated with Folic Acid] results in decreased expression of SMIM10L2A mRNA (PMID 22206623)
- [1,2-Dimethylhydrazine co-treated with Folic Acid] results in decreased expression of SMIM11 mRNA (PMID 22206623)
- [1,2-Dimethylhydrazine co-treated with Folic Acid] results in decreased expression of SMIM12 mRNA (PMID 22206623)
- [1,2-Dimethylhydrazine co-treated with Folic Acid] results in increased expression of SMIM13 mRNA (PMID 22206623)
- [1,2-Dimethylhydrazine co-treated with Folic Acid] results in decreased expression of SMIM14 mRNA (PMID 22206623)
- [1,2-Dimethylhydrazine co-treated with Folic Acid] results in decreased expression of SMIM15 mRNA (PMID 22206623)
- [1,2-Dimethylhydrazine co-treated with Folic Acid] results in decreased expression of SMIM20 mRNA (PMID 22206623)
- [1,2-Dimethylhydrazine co-treated with Folic Acid] results in decreased expression of SMIM3 mRNA (PMID 22206623)
- [1,2-Dimethylhydrazine co-treated with Folic Acid] results in decreased expression of SMIM7 mRNA (PMID 22206623)
- [1,2-Dimethylhydrazine co-treated with Folic Acid] results in decreased expression of SMIM8 mRNA (PMID 22206623)
- [1,2-Dimethylhydrazine co-treated with Folic Acid] results in decreased expression of SMNDC1 mRNA (PMID 22206623)
- [1,2-Dimethylhydrazine co-treated with Folic Acid] results in increased expression of SMO mRNA (PMID 22206623)
- [1,2-Dimethylhydrazine co-treated with Folic Acid] results in increased expression of SMOC2 mRNA (PMID 22206623)
- Folic Acid inhibits the reaction [1,2-Dimethylhydrazine results in increased expression of SMOX mRNA] (PMID 22206623)
- [1,2-Dimethylhydrazine co-treated with Folic Acid] results in decreased expression of SMPD1 mRNA (PMID 22206623)
- Folic Acid inhibits the reaction [1,2-Dimethylhydrazine results in increased expression of SMPD2 mRNA] (PMID 22206623)
- [1,2-Dimethylhydrazine co-treated with Folic Acid] results in decreased expression of SMPD3 mRNA (PMID 22206623)
- [1,2-Dimethylhydrazine co-treated with Folic Acid] results in decreased expression of SMPDL3A mRNA (PMID 22206623)
- Folic Acid inhibits the reaction [1,2-Dimethylhydrazine results in increased expression of SMU1 mRNA] (PMID 22206623)
- [1,2-Dimethylhydrazine co-treated with Folic Acid] results in decreased expression of SMYD1 mRNA (PMID 22206623)
- Folic Acid inhibits the reaction [1,2-Dimethylhydrazine results in increased expression of SMYD2 mRNA] (PMID 22206623)
- [1,2-Dimethylhydrazine co-treated with Folic Acid] results in decreased expression of SNAP47 mRNA (PMID 22206623)
- [1,2-Dimethylhydrazine co-treated with Folic Acid] results in increased expression of SNAPC2 mRNA (PMID 22206623)
- [1,2-Dimethylhydrazine co-treated with Folic Acid] results in decreased expression of SNAPC5 mRNA (PMID 22206623)
- [1,2-Dimethylhydrazine co-treated with Folic Acid] results in decreased expression of SNAPIN mRNA (PMID 22206623)
- [1,2-Dimethylhydrazine co-treated with Folic Acid] results in decreased expression of SND1 mRNA (PMID 22206623)
- [1,2-Dimethylhydrazine co-treated with Folic Acid] results in decreased expression of SNHG16 mRNA (PMID 22206623)
- [1,2-Dimethylhydrazine co-treated with Folic Acid] results in decreased expression of SNHG3 mRNA (PMID 22206623)
- [1,2-Dimethylhydrazine co-treated with Folic Acid] results in increased expression of SNN mRNA (PMID 22206623)
- [1,2-Dimethylhydrazine co-treated with Folic Acid] results in decreased expression of SNORD123 mRNA (PMID 22206623)
- [1,2-Dimethylhydrazine co-treated with Folic Acid] results in increased expression of SNPH mRNA (PMID 22206623)
- [1,2-Dimethylhydrazine co-treated with Folic Acid] results in decreased expression of SNRK mRNA (PMID 22206623)
- Folic Acid inhibits the reaction [1,2-Dimethylhydrazine results in increased expression of SNRNP200 mRNA] (PMID 22206623)
- [1,2-Dimethylhydrazine co-treated with Folic Acid] results in decreased expression of SNRNP25 mRNA (PMID 22206623)
- [1,2-Dimethylhydrazine co-treated with Folic Acid] results in decreased expression of SNRNP27 mRNA (PMID 22206623)
- [1,2-Dimethylhydrazine co-treated with Folic Acid] results in decreased expression of SNRNP35 mRNA (PMID 22206623)
- [1,2-Dimethylhydrazine co-treated with Folic Acid] results in decreased expression of SNRNP40 mRNA (PMID 22206623)
- [1,2-Dimethylhydrazine co-treated with Folic Acid] results in decreased expression of SNRNP70 mRNA (PMID 22206623)
- Folic Acid inhibits the reaction [1,2-Dimethylhydrazine results in increased expression of SNRPA1 mRNA] (PMID 22206623)
- Folic Acid inhibits the reaction [1,2-Dimethylhydrazine results in increased expression of SNRPB mRNA] (PMID 22206623)
- [1,2-Dimethylhydrazine co-treated with Folic Acid] results in decreased expression of SNRPC mRNA (PMID 22206623)
- Folic Acid inhibits the reaction [1,2-Dimethylhydrazine results in increased expression of SNRPD1 mRNA] (PMID 22206623)
- [1,2-Dimethylhydrazine co-treated with Folic Acid] results in increased expression of SNRPD2 mRNA (PMID 22206623)
- [1,2-Dimethylhydrazine co-treated with Folic Acid] results in decreased expression of SNRPD3 mRNA (PMID 22206623)
- [1,2-Dimethylhydrazine co-treated with Folic Acid] results in decreased expression of SNRPE mRNA (PMID 22206623)
- Folic Acid inhibits the reaction [1,2-Dimethylhydrazine results in increased expression of SNRPF mRNA] (PMID 22206623)
- [1,2-Dimethylhydrazine co-treated with Folic Acid] results in decreased expression of SNRPG mRNA (PMID 22206623)
- Folic Acid inhibits the reaction [1,2-Dimethylhydrazine results in increased expression of SNRPN mRNA] (PMID 22206623)
- [1,2-Dimethylhydrazine co-treated with Folic Acid] results in increased expression of SNTA1 mRNA (PMID 22206623)
- [1,2-Dimethylhydrazine co-treated with Folic Acid] results in decreased expression of SNU13 mRNA (PMID 22206623)
- [1,2-Dimethylhydrazine co-treated with Folic Acid] results in decreased expression of SNUPN mRNA (PMID 22206623)
- Folic Acid inhibits the reaction [1,2-Dimethylhydrazine results in increased expression of SNW1 mRNA] (PMID 22206623)
- [1,2-Dimethylhydrazine co-treated with Folic Acid] results in decreased expression of SNX1 mRNA (PMID 22206623)
- [1,2-Dimethylhydrazine co-treated with Folic Acid] results in increased expression of SNX11 mRNA (PMID 22206623)
- [1,2-Dimethylhydrazine co-treated with Folic Acid] results in decreased expression of SNX12 mRNA (PMID 22206623)
- [1,2-Dimethylhydrazine co-treated with Folic Acid] results in decreased expression of SNX14 mRNA (PMID 22206623)
- [1,2-Dimethylhydrazine co-treated with Folic Acid] results in decreased expression of SNX15 mRNA (PMID 22206623)
- [1,2-Dimethylhydrazine co-treated with Folic Acid] results in decreased expression of SNX17 mRNA (PMID 22206623)
- Folic Acid inhibits the reaction [1,2-Dimethylhydrazine results in increased expression of SNX20 mRNA] (PMID 22206623)
- [1,2-Dimethylhydrazine co-treated with Folic Acid] results in decreased expression of SNX25 mRNA (PMID 22206623)
- [1,2-Dimethylhydrazine co-treated with Folic Acid] results in decreased expression of SNX3 mRNA (PMID 22206623)
- Folic Acid inhibits the reaction [1,2-Dimethylhydrazine results in decreased expression of SNX32 mRNA] (PMID 22206623)
- Folic Acid inhibits the reaction [1,2-Dimethylhydrazine results in increased expression of SNX33 mRNA] (PMID 22206623)
- [1,2-Dimethylhydrazine co-treated with Folic Acid] results in decreased expression of SNX5 mRNA (PMID 22206623)
- [1,2-Dimethylhydrazine co-treated with Folic Acid] results in decreased expression of SNX6 mRNA (PMID 22206623)
- [1,2-Dimethylhydrazine co-treated with Folic Acid] results in decreased expression of SNX7 mRNA (PMID 22206623)
- [1,2-Dimethylhydrazine co-treated with Folic Acid] results in increased expression of SNX8 mRNA (PMID 22206623)
- [1,2-Dimethylhydrazine co-treated with Folic Acid] results in increased expression of SOBP mRNA (PMID 22206623)
- Folic Acid inhibits the reaction [1,2-Dimethylhydrazine results in increased expression of SOCS3 mRNA] (PMID 22206623)
- [1,2-Dimethylhydrazine co-treated with Folic Acid] results in decreased expression of SOCS5 mRNA (PMID 22206623)
- [1,2-Dimethylhydrazine co-treated with Folic Acid] results in decreased expression of SOD1 mRNA (PMID 22206623)
- [1,2-Dimethylhydrazine co-treated with Folic Acid] results in decreased expression of SOD2 mRNA (PMID 22206623)
- [1,2-Dimethylhydrazine co-treated with Folic Acid] results in decreased expression of SON mRNA (PMID 22206623)
- Folic Acid inhibits the reaction [1,2-Dimethylhydrazine results in decreased expression of SORBS1 mRNA] (PMID 22206623)
- [1,2-Dimethylhydrazine co-treated with Folic Acid] results in decreased expression of SORCS2 mRNA (PMID 22206623)
- [1,2-Dimethylhydrazine co-treated with Folic Acid] results in decreased expression of SOS2 mRNA (PMID 22206623)
- [1,2-Dimethylhydrazine co-treated with Folic Acid] results in increased expression of SOX10 mRNA (PMID 22206623)
- Folic Acid inhibits the reaction [1,2-Dimethylhydrazine results in increased expression of SOX18 mRNA] (PMID 22206623)
- [1,2-Dimethylhydrazine co-treated with Folic Acid] results in increased expression of SPAG7 mRNA (PMID 22206623)
- Folic Acid inhibits the reaction [1,2-Dimethylhydrazine results in increased expression of SPARC mRNA] (PMID 22206623)
- [1,2-Dimethylhydrazine co-treated with Folic Acid] results in increased expression of SPARCL1 mRNA (PMID 22206623)
- [1,2-Dimethylhydrazine co-treated with Folic Acid] results in decreased expression of SPAST mRNA (PMID 22206623)
- [1,2-Dimethylhydrazine co-treated with Folic Acid] results in decreased expression of SPATA2 mRNA (PMID 22206623)
- Folic Acid inhibits the reaction [1,2-Dimethylhydrazine results in increased expression of SPATA6 mRNA] (PMID 22206623)
- [1,2-Dimethylhydrazine co-treated with Folic Acid] results in decreased expression of SPATS2L mRNA (PMID 22206623)
- [1,2-Dimethylhydrazine co-treated with Folic Acid] results in decreased expression of SPCS1 mRNA (PMID 22206623)
- [1,2-Dimethylhydrazine co-treated with Folic Acid] results in decreased expression of SPCS2 mRNA (PMID 22206623)
- [1,2-Dimethylhydrazine co-treated with Folic Acid] results in decreased expression of SPCS3 mRNA (PMID 22206623)
- Folic Acid inhibits the reaction [1,2-Dimethylhydrazine results in decreased expression of SPG11 mRNA] (PMID 22206623)
- [1,2-Dimethylhydrazine co-treated with Folic Acid] results in increased expression of SPHK1 mRNA (PMID 22206623)
- [1,2-Dimethylhydrazine co-treated with Folic Acid] results in decreased expression of SPHK2 mRNA (PMID 22206623)
- Folic Acid inhibits the reaction [1,2-Dimethylhydrazine results in decreased expression of SPICE1 mRNA] (PMID 22206623)
- Folic Acid inhibits the reaction [1,2-Dimethylhydrazine results in increased expression of SPINK4 mRNA] (PMID 22206623)
- Folic Acid inhibits the reaction [1,2-Dimethylhydrazine results in increased expression of SPOP mRNA] (PMID 22206623)
- [1,2-Dimethylhydrazine co-treated with Folic Acid] results in increased expression of SPOUT1 mRNA (PMID 22206623)
- [1,2-Dimethylhydrazine co-treated with Folic Acid] results in decreased expression of SPPL2B mRNA (PMID 22206623)
- [1,2-Dimethylhydrazine co-treated with Folic Acid] results in decreased expression of SPR mRNA (PMID 22206623)
- [1,2-Dimethylhydrazine co-treated with Folic Acid] results in decreased expression of SPRR1A mRNA (PMID 22206623)
- [1,2-Dimethylhydrazine co-treated with Folic Acid] results in decreased expression of SPRY1 mRNA (PMID 22206623)
- [1,2-Dimethylhydrazine co-treated with Folic Acid] results in decreased expression of SPRYD3 mRNA (PMID 22206623)
- [1,2-Dimethylhydrazine co-treated with Folic Acid] results in decreased expression of SPRYD7 mRNA (PMID 22206623)
- Folic Acid inhibits the reaction [1,2-Dimethylhydrazine results in increased expression of SPSB2 mRNA] (PMID 22206623)
- [1,2-Dimethylhydrazine co-treated with Folic Acid] results in decreased expression of SPTBN4 mRNA (PMID 22206623)
- [1,2-Dimethylhydrazine co-treated with Folic Acid] results in decreased expression of SPTLC1 mRNA (PMID 22206623)
- [1,2-Dimethylhydrazine co-treated with Folic Acid] results in decreased expression of SPTSSA mRNA (PMID 22206623)
- [1,2-Dimethylhydrazine co-treated with Folic Acid] results in decreased expression of SQLE mRNA (PMID 22206623)
- [1,2-Dimethylhydrazine co-treated with Folic Acid] results in decreased expression of SQSTM1 mRNA (PMID 22206623)
- [1,2-Dimethylhydrazine co-treated with Folic Acid] results in decreased expression of SRA1 mRNA (PMID 22206623)
- [1,2-Dimethylhydrazine co-treated with Folic Acid] results in decreased expression of SRD5A1 mRNA (PMID 22206623)
- [1,2-Dimethylhydrazine co-treated with Folic Acid] results in increased expression of SREK1 mRNA (PMID 22206623)
- [1,2-Dimethylhydrazine co-treated with Folic Acid] results in decreased expression of SREK1IP1 mRNA (PMID 22206623)
- [1,2-Dimethylhydrazine co-treated with Folic Acid] results in decreased expression of SRF mRNA (PMID 22206623)
- [1,2-Dimethylhydrazine co-treated with Folic Acid] results in decreased expression of SRI mRNA (PMID 22206623)
- Folic Acid inhibits the reaction [1,2-Dimethylhydrazine results in increased expression of SRM mRNA] (PMID 22206623)
- [1,2-Dimethylhydrazine co-treated with Folic Acid] results in decreased expression of SRP14 mRNA (PMID 22206623)
- [1,2-Dimethylhydrazine co-treated with Folic Acid] results in decreased expression of SRP19 mRNA (PMID 22206623)
- [1,2-Dimethylhydrazine co-treated with Folic Acid] results in decreased expression of SRP54A mRNA (PMID 22206623)
- [1,2-Dimethylhydrazine co-treated with Folic Acid] results in decreased expression of SRP72 mRNA (PMID 22206623)
- [1,2-Dimethylhydrazine co-treated with Folic Acid] results in decreased expression of SRP9 mRNA (PMID 22206623)
- Folic Acid inhibits the reaction [1,2-Dimethylhydrazine results in increased expression of SRPK1 mRNA] (PMID 22206623)
- [1,2-Dimethylhydrazine co-treated with Folic Acid] results in decreased expression of SRRM1 mRNA (PMID 22206623)
- [1,2-Dimethylhydrazine co-treated with Folic Acid] results in decreased expression of SRRM2 mRNA (PMID 22206623)
- Folic Acid inhibits the reaction [1,2-Dimethylhydrazine results in increased expression of SRSF1 mRNA] (PMID 22206623)
- [1,2-Dimethylhydrazine co-treated with Folic Acid] results in decreased expression of SRSF10 mRNA (PMID 22206623)
- [1,2-Dimethylhydrazine co-treated with Folic Acid] results in increased expression of SRSF11 mRNA (PMID 22206623)
- [1,2-Dimethylhydrazine co-treated with Folic Acid] results in decreased expression of SRSF2 mRNA (PMID 22206623)
- [1,2-Dimethylhydrazine co-treated with Folic Acid] results in increased expression of SRSF3 mRNA (PMID 22206623)
- [1,2-Dimethylhydrazine co-treated with Folic Acid] results in increased expression of SRSF5 mRNA (PMID 22206623)
- [1,2-Dimethylhydrazine co-treated with Folic Acid] results in decreased expression of SRSF7 mRNA (PMID 22206623)
- [1,2-Dimethylhydrazine co-treated with Folic Acid] results in decreased expression of SRSF9 mRNA (PMID 22206623)
- Folic Acid inhibits the reaction [1,2-Dimethylhydrazine results in decreased expression of SRXN1 mRNA] (PMID 22206623)
- [1,2-Dimethylhydrazine co-treated with Folic Acid] results in decreased expression of SS18 mRNA (PMID 22206623)
- [1,2-Dimethylhydrazine co-treated with Folic Acid] results in decreased expression of SS18L2 mRNA (PMID 22206623)
- [1,2-Dimethylhydrazine co-treated with Folic Acid] results in decreased expression of SSBP1 mRNA (PMID 22206623)
- Folic Acid inhibits the reaction [1,2-Dimethylhydrazine results in decreased expression of SSBP2 mRNA] (PMID 22206623)
- [1,2-Dimethylhydrazine co-treated with Folic Acid] results in decreased expression of SSBP4 mRNA (PMID 22206623)
- [1,2-Dimethylhydrazine co-treated with Folic Acid] results in decreased expression of SSNA1 mRNA (PMID 22206623)
- [1,2-Dimethylhydrazine co-treated with Folic Acid] results in increased expression of SSPN mRNA (PMID 22206623)
- [1,2-Dimethylhydrazine co-treated with Folic Acid] results in decreased expression of SSR1 mRNA (PMID 22206623)
- Folic Acid inhibits the reaction [1,2-Dimethylhydrazine results in increased expression of SSR2 mRNA] (PMID 22206623)
- [1,2-Dimethylhydrazine co-treated with Folic Acid] results in decreased expression of SSR3 mRNA (PMID 22206623)
- [1,2-Dimethylhydrazine co-treated with Folic Acid] results in decreased expression of SSR4 mRNA (PMID 22206623)
- [1,2-Dimethylhydrazine co-treated with Folic Acid] results in decreased expression of SSU72 mRNA (PMID 22206623)
- [1,2-Dimethylhydrazine co-treated with Folic Acid] results in decreased expression of SSX2IP mRNA (PMID 22206623)
- [1,2-Dimethylhydrazine co-treated with Folic Acid] results in decreased expression of ST3GAL6 mRNA (PMID 22206623)
- [1,2-Dimethylhydrazine co-treated with Folic Acid] results in decreased expression of ST7L mRNA (PMID 22206623)
- [1,2-Dimethylhydrazine co-treated with Folic Acid] results in increased expression of ST8SIA4 mRNA (PMID 22206623)
- [1,2-Dimethylhydrazine co-treated with Folic Acid] results in increased expression of STAB1 mRNA (PMID 22206623)
